MNXR207085: reaction in the MetaNetX namespace

Reaction: 1-Timnodnoyl-Cholesterol, Cholesterol-Ester (20:5, Delta 5,8,11,14,17) [side 1] = 1-Timnodnoyl-Cholesterol, Cholesterol-Ester (20:5, Delta 5,8,11,14,17) [side 2]
Mass and charge balanced. Transport between compartments.
Compounds:
- 1-Timnodnoyl-Cholesterol, Cholesterol-Ester (20:5, Delta 5,8,11,14,17) (MNXM1560800; vmhM:xolest205_hs), C47H74O2, charge 0, SMILES CCC=CCC=CCC=CCC=CCC=CCCCC(=O)OC1CCC2(C)C(=CCC3C2CCC2(C)C(C(C)CCCC(C)C)CCC32)C1

The same reaction in each source database:
- VMH XOLEST205_HSte: 1-Timnodnoyl-Cholesterol, Cholesterol-Ester (20:5, Delta 5,8,11,14,17) [extracellular] => 1-Timnodnoyl-Cholesterol, Cholesterol-Ester (20:5, Delta 5,8,11,14,17) [cytosol]
- VMH XOLEST205tl: 1-Timnodnoyl-Cholesterol, Cholesterol-Ester (20:5, Delta 5,8,11,14,17) [cytosol] => 1-Timnodnoyl-Cholesterol, Cholesterol-Ester (20:5, Delta 5,8,11,14,17) [lysosome]
